MNXR113283: R09885

Reaction: 9alpha-hydroxyandrosta-1,4-diene-3,17-dione (MNXM3890) = 4-[2-(5-Hydroxy-2-methylphenyl)ethyl]-7a-methylhexahydro-1H-indene-1,5(4H)-dione (MNXM4335)
Mass and charge balanced.

The same reaction in each source database:
- KEGG R09885: 9alpha-Hydroxyandrosta-1,4-diene-3,17-dione <=> 3-Hydroxy-9,10-secoandrosta-1,3,5(10)-triene-9,17-dione
- MetaCyc RXN-12715: 9alpha-hydroxyandrosta-1,4-diene-3,17-dione => 3-hydroxy-9,10-secoandrosta-1,3,5(10)-triene-9,17-dione
- ModelSEED rxn16723 (R09885): 9alpha-Hydroxyandrosta-1,4-diene-3,17-dione = 3-Hydroxy-9,10-secoandrosta-1,3,5(10)-triene-9,17-dione
